Organism: Homo sapiens

Regulation collected from pathway and interaction resources:
- FOXP3 (Forkhead box protein P3) regulates transcription of [this gene product] [HTRIdb; PMID 20554955]

Intercellular roles and location: intracellular

Target: ZNF706
Identifier: Q9Y5V0
Protein name: Transcriptional regulator ZNF706